Source: MetaCyc pathway diagram

Processes:
1. 2 a ferrocytochrome b5 + 2 H+ + O2 + palmitoyl-CoA => 2 H2O + 2 a ferricytochrome b5 + (11Z)-hexadecenoyl-CoA
   catalysed by: acyl-CoA 11-desaturase; acyl-CoA 11-desaturase/conjugase
2. O2 + (11Z)-hexadecenoyl-CoA + A(H2) => (10E,12Z)-10,12-hexadecadienoyl-CoA + A + 2 H2O
   catalysed by: acyl-CoA 11-desaturase/conjugase
3. (10E,12Z)-10,12-hexadecadienoate + 3 H+ + 2 NADPH => H2O + 2 NADP+ + bombykol
   catalysed by: pheromone gland-specific fatty-acyl reductase

This is the pathway bombykol biosynthesis

Identifier: PWY-7423
